MNXR159970: Very long O-antigen consisting of 100 repeat units group O:45 to lipopolysaccharide ligase

Reaction: Periplasmic lipopolysaccharide group O:45 with a very long O antigen polysaccharide (MNXM1092140) + undecaprenyl diphosphate (MNXM1364680) = Periplasmic O antigen group O:45 polysaccharide with a very long chain length (100 repeat units) (MNXM1092348) + Core oligosaccharide lipid A (MNXM47647)
Not balanced or not checked.
Compounds:
- Periplasmic lipopolysaccharide group O:45 with a very long O antigen polysaccharide (MNXM1092140; biggM:LPS45_VL)
- undecaprenyl diphosphate (MNXM1364680; chebi:53042), C55H92O7P2, charge 0, SMILES CC(C)=CCCC(C)=CCCC(C)=CCCC(C)=CCCC(C)=CCCC(C)=CCCC(C)=CCCC(C)=CCCC(C)=CCCC(C)=CCCC(C)=CCOP(=O)(O)OP(=O)(O)O
- Periplasmic O antigen group O:45 polysaccharide with a very long chain length (100 repeat units) (MNXM1092348; biggM:OA45_VL)
- Core oligosaccharide lipid A (MNXM47647; biggM:colipa), C176H307N2O100P4, charge -7, SMILES CCCCCCCCCCCCCC(=O)OC(CCCCCCCCCCC)CC(=O)OC1C(NC(=O)CC(CCCCCCCCCCC)OC(=O)CCCCCCCCCCC)C(OCC2OC(OP(=O)([O-])O)C(NC(=O)CC(O)CCCCCCCCCCC)C(OC(=O)CC(O)CCCCCCCCCCC)C2O)OC(COC2(C(=O)[O-])CC(OC3(C(=O)[O-])CC(OC4(C(=O)[O-])CC(O)C(O)C(C(O)CO)O4)C(OC4OC(C)C(O)C(O)C4O)C(C(O)CO)O3)C(OC3OC(C(O)CO)C(OP(=O)([O-])O)C(OC4OC(C(O)COC5OC(C(O)CO)C(O)C(O)C5O)C(OP(=O)([O-])O)C(OC5OC(COC6OC(CO)C(O)C(O)C6O)C(O)C(OC6OC(CO)C(O)C(O)C6OC6OC(COC7OC(C(O)CO)C(O)C(O)C7O)C(O)C(O)C6O)C5O)C4O)C3O)C(C(O)CO)O2)C1OP(=O)([O-])O

The same reaction in each source database:
- BiGG OA45LVL (Very long O-antigen consisting of 100 repeat units group O:45 to lipopolysaccharide ligase): H+ + Undecaprenyl diphosphate + Periplasmic lipopolysaccharide group O:45 with a very long O antigen polysaccharide = Core oligosaccharide lipid A + Periplasmic O antigen group O:45 polysaccharide with a very long chain length (100 repeat units)
